(2E)-tetradecenedioyl-CoA (cpd40793) in ModelSEED biochemistry

formula C35H53N7O19P3S, charge -5; SMILES CC(C)(COP(=O)([O-])OP(=O)([O-])OC[C@H]1O[C@@H](n2cnc3c(N)ncnc32)[C@H](O)[C@@H]1OP(=O)([O-])[O-])[C@@H](O)C(=O)NCCC(=O)NCCSC(=O)/C=C/CCCCCCCCCCC(=O)[O-]; InChIKey SFSYDKBWVPWWFQ-KHXGTSCESA-I

Synonyms: (2E)-C14:1-DCA-CoA(5-); (2E)-tetradecenedioyl-coenzyme A(5-); 3'-phosphonatoadenosine 5'-{3-[(3R)-4-({3-[(2-{[(2E)-13-carboxylatotridec-2-enoyl]sulfanyl}ethyl)amino]-3-oxopropyl}amino)-3-hydroxy-2,2-dimethyl-4-oxobutyl] diphosphate}; trans-2-tetradecenedioyl-CoA(5-); trans-2-tetradecenedioyl-coenzyme A(5-)

ChEBI 77039

Formed in:
- O2 + tetradecanedioyl-CoA => H2O2 + (2E)-tetradecenedioyl-CoA (rxn51137)
Consumed in:
- H2O + (2E)-tetradecenedioyl-CoA <=> (3S)-hydroxytetradecanedioyl-CoA (rxn51123)